Organism: Homo sapiens
Source: UniProt tissue, tissue

Members (2):
- CAPN5, MYO7A

Category: Photoreceptor cells of the retina